CDPcholine (cpd00256) in ModelSEED biochemistry

formula C14H25N4O11P2, charge -1, mass 487.0; SMILES C[N+](C)(C)CCOP(=O)([O-])OP(=O)([O-])OC[C@H]1O[C@@H](n2ccc(N)nc2=O)[C@H](O)[C@@H]1O; InChIKey RZZPDXZPRHQOCG-OJAKKHQRSA-M

Synonyms: 5'-O-[({[2-(trimethylazaniumyl)ethoxy]phosphinato}oxy)phosphinato]cytidine; CDP-choline; Citicoline; Cytidine 5'-diphosphocholine; cidifos; citicholine; citicoline; cyticholine

KEGG C00307; MetaCyc CDP-CHOLINE; ChEBI 58779; BiGG cdpchol

Formed in:
- CTP + H+ + Phosphocholine <=> PPi + CDPcholine (rxn01380, EC 2.7.7.15)
Consumed in:
- Ceramide + CDPcholine <=> CMP + H+ + Sphingomyelin (rxn01381, EC 2.7.8.3)
- CDPcholine + Sphingoid <=> CMP + H+ + Sphingosyl-phosphocholine (rxn01414, EC 2.7.8.10)
- CDPcholine + 1,2-Diacyl-sn-glycerol <=> CMP + H+ + Lecithin (rxn05971, EC 2.7.8.2)
- CDPcholine + 1-Alkenyl-2-acylglycerol <=> CMP + H+ + Plasmenylcholine (rxn06314, EC 2.7.8.22)
- CDPcholine + 1-Alkyl-2-acetyl-sn-glycerol <=> CMP + H+ + 2-Acetyl-1-alkyl-sn-glycero-3-phosphocholine (rxn06652, EC 2.7.8.2)
- CDPcholine + 1-Alkyl-2-acylglycerol <=> CMP + H+ + 1-Radyl-2-acyl-sn-glycero-3-phosphocholine (rxn07266, EC 2.7.8.2)
- CDPcholine + 0.01 1,2-Diacylglycerol, yeast-specific <=> CMP + 0.01 Lecithin (rxn09552)
- H2O + CDPcholine => CMP + 2 H+ + Phosphocholine (rxn16380, EC 3.6.1.53)
- CDPcholine + 1-ALKENYL-2-ACYLGLYCEROL <=> CMP + H+ + PLASMENYLCHOLINE (rxn17722, EC 2.7.8.22)
- CDPcholine + Ceramides <=> CMP + H+ + Sphingomyelins (rxn19283, EC 2.7.8.3)
- CDPcholine + 12dgr_BS <=> CMP + Lecithin (rxn30101)
- CDPcholine + 1,2-Diacyl-sn-glycerol <=> CMP + H+ + Lecithin (rxn33407, EC 2.7.8.2)
- CDPcholine + 1,2-dipalmitoylglycerol <=> CMP + H+ + 1,2-dihexadecanoyl-sn-glycero-3-phosphocholine (rxn37255, EC 2.7.8.2)
- Alcohol + CDPcholine <=> CMP + H+ (rxn40648, EC 2.7.1.M15)
- CDPcholine + 1-Alkyl-2-acyl-glycerol <=> CMP + H+ + Plasmanylcholine (rxn42673, EC 2.7.8.2)
- CDPcholine + (Chol-P-GalNAc)-GalNAc-(Rib-ol)-P-Glc-AATGal-PP-undecaprenol <=> CMP + H+ + (Chol-P-GalNAc)-(Chol-P-GalNAc)-(Rib-ol)-P-Glc-AATGal-PP-undecaprenol (rxn42945)
- CDPcholine + GalNAc-GalNAc-(Rib-ol)-P-Glc-AATGal-PP-undecaprenol <=> CMP + H+ + (Chol-P-GalNAc)-GalNAc-(Rib-ol)-P-Glc-AATGal-PP-undecaprenol (rxn44837)
- CDPcholine + 1-acyl-2-oleoyl-glyceride <=> CMP + H+ + 1-ACYL-2-OLEOYL-SN-GLYCERO-3-PHOSPHOCHOL (rxn47511)
- CDPcholine + an N-acylsphing-4-enine <=> CMP + H+ + Sphingomyelin (rxn49050)
- CDPcholine + a 1,2-diacyl-sn-glycerol <=> CMP + H+ + a 1,2-diacyl-sn-glycero-3-phosphocholine (rxn50117)
- CDPcholine + 1-O-alkyl-2-acyl-sn-glycerol <=> CMP + H+ + 1-O-alkyl-2-acyl-sn-glycero-3-phosphocholine (rxn50478)
- CDPcholine + 1-O-(1Z-alkenyl)-2-acyl-sn-glycerol <=> CMP + H+ + 1-O-(1Z-alkenyl)-2-acyl-sn-glycero-3-phosphocholine (rxn50487)
- CDPcholine + 1,2-di-(9Z-octadecenoyl)-glycerol <=> CMP + H+ + 1,2-(9Z-octadecenoyl)-sn-glycero-3-phosphocholine (rxn51890)
- CDPcholine + 1,2-dicapryloyl-sn-glycerol <=> CMP + H+ + 1,2-dioctanoyl-sn-glycero-3-phosphocholine (rxn53662)
- CDPcholine + 1,2-Didecanoylglycerol <=> CMP + H+ + 1,2-didecanoyl-sn-glycero-3-phosphocholine (rxn53663)
- CDPcholine + 1,2-diolein <=> CMP + H+ + 1,2-(9Z-octadecenoyl)-sn-glycero-3-phosphocholine (rxn53664)
- CDPcholine + 1-Hexadecanoyl-2-(9Z-octadecenoyl)-sn-glycerol <=> CMP + H+ + 1-Hexadecanoyl-2-(9Z-octadecenoyl)-sn-glycero-3-phosphocholine (rxn53665)
- CDPcholine + 1-hexadecanoyl-2-(4Z,7Z,10Z,13Z,16Z,19Z-docosahexaenoyl)-sn-glycerol <=> CMP + H+ + 1-hexadecanoyl-2-(4Z,7Z,10Z,13Z,16Z,19Z-docosahexaenoyl)-sn-glycero-3-phosphocholine (rxn53685)
- CDPcholine + 1,2-di-(9Z-hexadecenoyl)-sn-glycerol <=> CMP + H+ + 1,2-di-(9Z-hexadecenoyl)-sn-glycero-3-phosphocholine (rxn53686)
- CDPcholine + 1-octadecanoyl-2-(5Z,8Z,11Z,14Z-eicosatetraenoyl)-sn-glycerol <=> CMP + H+ + 1-octadecanoyl-2-(5Z,8Z,11Z,14Z-eicosatetraenoyl)-sn-glycero-3-phosphocholine (rxn53688)
- CDPcholine + 1-O-hexadecyl-2-acetyl-sn-glycerol <=> CMP + H+ + 1-O-hexadecyl-2-acetyl-sn-glycero-3-phosphocholine (rxn53689)
- CDPcholine + 1-O-hexadecyl-2-(5Z,8Z,11Z,14Z-eicosatetraenoyl)-sn-glycerol <=> CMP + H+ + 1-O-hexadecyl-2-(5Z,8Z,11Z,14Z)-eicosatetraenoyl-sn-glycero-3-phosphocholine (rxn53690)
- CDPcholine + [Rab1 protein]-L-serine <=> CMP + H+ + [Rab1 protein]-O-phosphocholine-L-serine (rxn54022)
- CDPcholine + a 1-arachidonoyl-2-acyl-sn-glycerol <=> CMP + H+ + a 1-arachidonoyl-2-acyl-sn-glycero-3-phosphocholine (rxn58459)
- CDPcholine + a 1-palmitoyl-2-acyl-sn-glycerol <=> CMP + H+ + CPD-17523 (rxn60299)
- CDPcholine + an 1-acyl-2-arachidonoyl-sn-glycerol <=> CMP + H+ + 1-acyl-2-(5Z,8Z,11Z,14Z-eicosatetraenoyl)-sn-glycero-3-phosphocholine (rxn60317)